SynGO synapse annotation of Ap3m2
GO-CAM causal activity model. Organism: Mus musculus.
Rationale: Figure 3: Electron micrographs of asymmetric (excitatory) terminals (A and B) and symmetric (inhibitory) terminals showed AP3-μ3B (AP3M2) knockout mice had reduced amount of SVs and SVs were smaller in diameter. "Thus, these results indicate that AP-3B is involved in the biogenesis of synaptic vesicles in hippocampus in vivo" Figure 4: Impairment of GABA release, but not glutamate, was observed due to reduction of VGAT in AP3-μ3B (AP3M2) knockout mice.. Experimental description: "we generated mice lacking μ3B, a subunit of AP-3B" M&M: "RT-PCR was performed using sense (5'-atgctggacaatgggttcccc-3') and antisense (5'-aattgtagggttctcatcggg-3') primers for μ3B". Nucleotide BLAST confirms this is mouse Ap3m2 (i.e. top-hit was XM_030243706).
Gene products: Ap3m2

Annotated activities:
1. activity of Ap3m2 [electron microscopy, knockout: PMID 15492041]
   part of: synaptic vesicle endocytosis (occurs in glutamatergic synapse (part of hippocampal formation)) [PMID 15492041]

2. activity of Ap3m2 [electron microscopy, knockout: PMID 15492041]
   part of: synaptic vesicle endocytosis (occurs in GABA-ergic synapse (part of hippocampal formation)) [PMID 15492041]